Caffeine Metabolism
Source: PathBank, through Pathway Commons. Organism: Homo sapiens.
Genes (8): CYP1A2, CYP2A6, CYP2C8, CYP2C9, CYP2E1, CYP3A4, NAT2, XDH
Small molecules (17): 1,3,7-trimethyluric acid; 1,7-dimethyluric acid; 1,7-dimethylxanthine; 1-methyl-7H-xanthine; 1-methyluric acid; 3,7-dimethyluric acid; 5-Acetylamino-6-amino-3-methyluracil; 5-acetamido-6-formamido-3-methyluracil; 6-[(1,4-dideoxy-D-ribityl)amino]-5-[(E)-(2-oxopropylidene)amino]uracil; 7-methylxanthine; Coenzyme A; acetyl-CoA; caffeine; formaldehyde; hydrogen peroxide; theobromine; theophylline
Pathway Commons derived these pairs by rule from the database's reactions. Any PMIDs belong to those reactions, and may not test the pair.

Relations between its molecules:
- CYP1A2 catalyses a step that precedes the step catalysed by CYP2A6 [PMID 1302044, 12401345, 12505289, 15155557, 15980104, 17097115 and 13 more].
- Each of CYP2C8, CYP2C9, CYP2E1 catalyses a step that precedes the step catalysed by CYP1A2.
- CYP3A4 catalyses a step that precedes the step catalysed by CYP1A2 [PMID 15560889, 24016712, 29698620].
- acetyl-CoA is consumed under control of NAT2.
- 1,7-dimethylxanthine is consumed under control of CYP1A2 [PMID 1302044, 15980104, 19215233]; CYP2A6 [PMID 12505289, 15980104, 17916905, 19215233]; NAT2 [PMID 19215233].
- caffeine is consumed under control of CYP1A2 [PMID 1302044, 8553685, 11145498, 11376689, 11907490, 12433797 and 12 more]; CYP2C8, CYP2C9, CYP3A4; CYP2E1 [PMID 1302044, 14586387].
- theophylline is consumed under control of CYP1A2 [PMID 9029748, 9701106, 11483122, 12732846, 15692829, 15720787 and 6 more].
- Each of theobromine, 7-methylxanthine is consumed under control of XDH.
- 1-methyl-7H-xanthine is consumed under control of XDH [PMID 19215233].
- acetyl-CoA is used to produce 5-acetamido-6-formamido-3-methyluracil, Coenzyme A.
- 1,7-dimethylxanthine is used to produce 1,7-dimethyluric acid, 7-methylxanthine, Coenzyme A, formaldehyde, hydrogen peroxide; 5-acetamido-6-formamido-3-methyluracil [PMID 8068562, 8353847, 23517104].
- caffeine is used to produce 1,3,7-trimethyluric acid, hydrogen peroxide, theobromine, theophylline; 1,7-dimethylxanthine, formaldehyde [PMID 8553685].
- theophylline is used to produce 1-methyl-7H-xanthine, formaldehyde.
- theobromine is used to produce 3,7-dimethyluric acid, hydrogen peroxide.
- 5-acetamido-6-formamido-3-methyluracil is used to produce 5-Acetylamino-6-amino-3-methyluracil.
- 7-methylxanthine is used to produce 6-[(1,4-dideoxy-D-ribityl)amino]-5-[(E)-(2-oxopropylidene)amino]uracil, hydrogen peroxide.
- 1-methyl-7H-xanthine is used to produce 1-methyluric acid, hydrogen peroxide.
- CYP1A2 controls production of hydrogen peroxide [PMID 25061110]; formaldehyde [PMID 8553685]; 1,7-dimethylxanthine [PMID 1302044, 8553685, 19215233, 31132250]; theobromine, theophylline [PMID 1302044, 31132250]; 1,7-dimethyluric acid, 7-methylxanthine; 1-methyl-7H-xanthine [PMID 19215233]; 1,3,7-trimethyluric acid [PMID 31132250].
- CYP2A6 controls production of hydrogen peroxide; 1,7-dimethyluric acid [PMID 12505289, 19215233].
- CYP2C8 controls production of 1,3,7-trimethyluric acid, formaldehyde, hydrogen peroxide, theophylline.
- CYP2C9 controls production of hydrogen peroxide [PMID 25061110]; 1,3,7-trimethyluric acid, formaldehyde, theophylline.
- CYP2E1 controls production of hydrogen peroxide [PMID 25061110]; 1,3,7-trimethyluric acid, formaldehyde; theobromine, theophylline [PMID 1302044].
- CYP3A4 controls production of hydrogen peroxide [PMID 25061110]; formaldehyde [PMID 9586962]; 1,3,7-trimethyluric acid, theophylline.
- NAT2 controls production of Coenzyme A; 5-acetamido-6-formamido-3-methyluracil [PMID 19215233].
- XDH controls production of 3,7-dimethyluric acid, 6-[(1,4-dideoxy-D-ribityl)amino]-5-[(E)-(2-oxopropylidene)amino]uracil; hydrogen peroxide [PMID 6094556, 8670112, 12637268, 17301077, 18538891, 18538892 and 1 more]; 1-methyluric acid [PMID 19215233].
- acetyl-CoA reacts with 1,7-dimethylxanthine.